Ergothioneine biosynthesis in Mycobacterium tuberculosis (strain ATCC 25618 / H37Rv)

Class: Amino-acid biosynthesis

Member: Glutamate--cysteine ligase EgtA, gene egtA (Rv3704c), UniProt P9WPK7, EC 6.3.2.2
  L-cysteine + L-glutamate + ATP = gamma-L-glutamyl-L-cysteine + ADP + phosphate + H(+) [RHEA:13285] PMID:16262797
  Regulation: Weakly inhibited by L-methionine-S,R-sulphoximine (MSO) and strongly inhibited by D,L-buthionine-S,R-sulphoximine (BSO) in vitro.
  Evidence for the pathway: by similarity
Member: Hercynine oxygenase, gene egtB (Rv3703c), UniProt O69671, EC 1.14.99.50
  gamma-L-glutamyl-L-cysteine + hercynine + O2 = gamma-L-glutamyl-hercynylcysteine S-oxide + H2O [RHEA:42672]
  Cofactors: Fe(2+)
  Function: Catalyzes the oxidative sulfurization of hercynine (N-alpha,N-alpha,N-alpha-trimethyl-L-histidine) into hercynyl-gamma-L-glutamyl-L-cysteine sulfoxide, a step in the biosynthesis pathway of ergothioneine. Ergothioneine is an antioxidant that protects mycobacteria from oxidative stress.
  Evidence for the pathway: by similarity
Member: Gamma-glutamyl-hercynylcysteine sulfoxide hydrolase, gene egtC (Rv3702c), UniProt O69670, EC 3.5.1.118
  gamma-L-glutamyl-hercynylcysteine S-oxide + H2O = S-(hercyn-2-yl)-L-cysteine S-oxide + L-glutamate [RHEA:42684]
  Function: Catalyzes the hydrolysis of the gamma-glutamyl amide bond of hercynyl-gamma-L-glutamyl-L-cysteine sulfoxide to produce hercynylcysteine sulfoxide, a step in the biosynthesis pathway of ergothioneine. Ergothioneine is an antioxidant that protects mycobacteria from oxidative stress.
  Evidence for the pathway: by similarity
Member: Histidine N-alpha-methyltransferase, gene egtD (Rv3701c), UniProt P9WN47, EC 2.1.1.44
  L-histidine + 3 S-adenosyl-L-methionine = hercynine + 3 S-adenosyl-L-homocysteine + 3 H(+) [RHEA:38471]
  Function: Catalyzes the SAM-dependent triple methylation of the alpha-amino group of histidine to form hercynine, a step in the biosynthesis pathway of ergothioneine.
  Evidence for the pathway: by similarity
Member: Hercynylcysteine sulfoxide lyase, gene egtE (Rv3700c), UniProt O69668, EC 4.4.1.36
  S-(hercyn-2-yl)-L-cysteine S-oxide + AH2 + H(+) => ergothioneine + pyruvate + A + NH4(+) [RHEA:42688]
  S-(hercyn-2-yl)-L-cysteine S-oxide + H2O => 2-sulfenohercynine + pyruvate + NH4(+) [RHEA:52780]
  Cofactors: pyridoxal 5'-phosphate
  Function: Catalyzes a C-S bond cleavage, converting hercynylcysteine sulfoxide to 2-sulfenohercynine, a sulfenic acid intermediate that can be spontaneously reduced to ergothioneine. Ergothioneine is a secreted antioxidant that protects mycobacterium from oxidative stress.
  Evidence for the pathway: by sequence model
